Hypothetical G protein-coupled receptor (GPCR) heterodimeric T1R2/T1R3 taste receptors exist in a multimeric receptor complex with NMBR, IRB, and Neu-1 in naïve IR expressing cells
Non-Nutritive Sweeteners and Their Implications on the Development of Metabolic Syndrome. Iryna Liauchonak, et al. Nutrients. 2019 Mar;11(3):644. PMC6471792, F3

Hypothetical G protein-coupled receptor (GPCR) heterodimeric T1R2/T1R3 taste receptors exist in a multimeric receptor complex with NMBR, IRβ, and Neu-1 in naïve IR expressing cells. Here, TIR2/TIR3 dimeric receptors are proposed to exist as a molecular link regulating the interaction and signaling mechanism(s) between these molecules on the cell surface. This molecular model uncovers a biased TIR2/TIR3 GPCR agonist-induced IRβ transactivation signaling axis, mediated by Neu-1 sialidase and modification of insulin receptor glycosylation. This novel biased GPCR-signaling platform potentiates neuraminidase-1 (Neu-1) and matrix metalloproteinase-9 (MMP-9) crosstalk on the cell surface that is essential for the activation of the insulin receptor β subunit (IRβ) tyrosine kinases. Notes: Insulin-binding receptor α subunits (IRα), as well as GPCR agonists, potentiate biased neuromedin B receptor (NMBR)-IRβ signaling and MMP-9 activation to induce Neu-1 sialidase. Activated MMP-9 is proposed here to remove the elastin-binding protein (EBP) as part of the molecular multienzymatic complex that contains β-galactosidase/Neu-1 and protective protein cathepsin A (PPCA). Activated Neu-1 hydrolyzes α-2,3 sialyl residues of IRβ at the ectodomain to remove steric hindrance to facilitate IRβ subunits association and tyrosine kinase activation. Activated phospho-IRβ subunits phosphorylate insulin receptor substrate-1 (pIRS1), which initiate intracellular insulin signaling via the Ras-MAPK and the PI3K-Akt pathway, among others. Abbreviations: PI3K, phosphatidylinositol 3-kinase; GTP, guanine triphosphate; IRS1, insulin receptor substrate-1; p, phosphorylation; Neu-1, neuraminidase-1. Taken in part from Cellular Signalling 43 (2018) 71–84. © 2018 Haxho et al., Published by Elsevier Inc., open-access under CC BY-NC-ND license. This is an open-access article which permits unrestricted noncommercial use, provided the original work is properly cited.

Text mining of the figure suggests these Homo sapiens genes: NMBR, EBP, NEU1, MMP9, IRS1
